hsa-miR-6794-5p
Mus musculus, miRTarBase

Content: experimentally tested microRNA to target interactions; genes are those of the organism named

Weak evidence from HITS-CLIP聽, PMID 24038734 (2):
- Hhip (Hedgehog-interacting protein)
- Ago2 (argonaute RISC catalytic subunit 2)
